MNXR187777: reaction in the MetaNetX namespace

Reaction: (6aS,11aS)-2-dimethylallyl-3,6a,9-trihydroxypterocarpan (MNXM1510) + Reduced flavin (MNXM728242) + O2 (MNXM735438) = Flavin (MNXM729101) + glyceollin III (MNXM737545) + 2 H2O (WATER)
Not balanced or not checked.
Compounds:
- (6aS,11aS)-2-dimethylallyl-3,6a,9-trihydroxypterocarpan (MNXM1510; chebi:50118), C20H20O5, charge 0, SMILES CC(C)=CCC1=CC2=C(C=C1O)OC[C@@]1(O)C3=C(C=C(O)C=C3)O[C@@H]21
- Reduced flavin (MNXM728242; seedM:cpd21035), C12H11N4O2*, charge 0, SMILES [*]N1C2=CC(C)=C(C)C=C2NC2C(=O)NC(=O)N=C21
- O2 (MNXM735438; chebi:15379), O2, charge 0, SMILES O=O
- Flavin (MNXM729101; seedM:cpd11630), C12H9N4O2*, charge 0, SMILES [*]N1C2=CC(C)=C(C)C=C2N=C2C(=O)NC(=O)N=C21
- glyceollin III (MNXM737545; chebi:52086), C20H18O5, charge 0, SMILES C=C(C)[C@@H]1CC2=CC3=C(C=C2O1)OC[C@@]1(O)C2=C(C=C(O)C=C2)O[C@@H]31
- H2O (WATER; mnx:WATER), H2O, charge 0, SMILES [H]O[H]

The same reaction in each source database:
- ModelSEED rxn48040: O2 + Glyceocarpin + Reduced flavin = 2 H2O + H+ + Glyceollin III + Flavin
